Compound: Heparin
KEGG compound C00374
Also called: Enoxaparin; Bemiparin

[Properties]
  Formula: (C26H40N2O36S5)n

[Pathways]
  Fc epsilon RI signaling pathway (map04664)
  Pertussis (map05133)

[Comment]
  Same as: D07510

[Cross-references]
  CAS: 9005-49-6
  PubChem: 3664
  ChEBI: 28304
  J-GLOBAL: J293.322E
